Reaction: 1-hexadecanoylglycerone 3-phosphate + H(+) + NADPH = NADP(+) + 1-hexadecanoyl-sn-glycero-3-phosphate
Mass and charge balanced.
Compounds:
- 1-hexadecanoylglycerone 3-phosphate (MNXM1061; chebi:58303), C19H35O7P, charge -2, SMILES CCCCCCCCCCCCCCCC(=O)OCC(=O)COP(=O)([O-])[O-]
- H(+) (MNXM1; mnx:PROTON), H, charge 1, SMILES [H+]
- NADPH (MNXM738702; chebi:57783), C21H26N7O17P3, charge -4, SMILES NC(=O)C1=CN([C@@H]2O[C@H](COP(=O)([O-])OP(=O)([O-])OC[C@H]3O[C@@H](N4C=NC5=C4N=CN=C5N)[C@H](OP(=O)([O-])[O-])[C@@H]3O)[C@@H](O)[C@H]2O)C=CC1
- NADP(+) (MNXM5; chebi:58349), C21H25N7O17P3, charge -3, SMILES NC(=O)C1=CC=C[N+]([C@@H]2O[C@H](COP(=O)([O-])OP(=O)([O-])OC[C@H]3O[C@@H](N4C=NC5=C4N=CN=C5N)[C@H](OP(=O)([O-])[O-])[C@@H]3O)[C@@H](O)[C@H]2O)=C1
- 1-hexadecanoyl-sn-glycero-3-phosphate (MNXM732965; chebi:57518), C19H37O7P, charge -2, SMILES CCCCCCCCCCCCCCCC(=O)OC[C@@H](O)COP(=O)([O-])[O-]

The same reaction in each source database:
- KEGG: 1-Palmitoylglycerol 3-phosphate + NADP+ <=> Palmitoylglycerone phosphate + NADPH + H+
- MetaCyc: 1-palmitoyl-sn-glycerol 3-phosphate + NADP+ <= 1-palmitoylglycerone 3-phosphate + NADPH + H+
- Rhea: 1-hexadecanoyl-sn-glycero-3-phosphate + NADP(+) = 1-hexadecanoylglycerone 3-phosphate + NADPH + H(+)
- SABIO-RK: NADP+ + 1-Palmitoylglycerol 3-phosphate = H+ + NADPH + Palmitoylglycerone phosphate
- ModelSEED: NADP + 1-Palmitoylglycerol 3-phosphate = NADPH + H+ + Palmitoylglycerone phosphate

Names: 1-palmitoylglycerol-3-phosphate:NADP+ oxidoreductase; 1-Palmitoylglycerol-3-phosphate:NADP+ oxidoreductase; R03357; acyldihydroxyacetone phosphate reductase; acylglycerone-phosphate reductase; palmitoyl dihydroxyacetone phosphate reductase; palmitoyl-dihydroxyacetone-phosphate reductase; palmitoyldihydroxyacetone-phosphate reductase
EC numbers: 1.1.1.101 (acylglycerone-phosphate reductase)
Source identifiers: KEGG R03357, MetaCyc ACYLGLYCERONE-PHOSPHATE-REDUCTASE-RXN, Rhea 17341, SABIO-RK 3164, ModelSEED rxn02410
MetaNetX MNXR108117
